Curated chemical-gene interactions, Comparative Toxicogenomics Database
Organism: Sus scrofa

Interactions in context:
- the compound inhibits the reaction [Hydrogen Peroxide results in increased expression of HSPA5 protein] (PMID 20665602)

Compound: nimesulide (MeSH C012655)
